Relations of Homo sapiens STK25 in PhosphoSitePlus, through Pathway Commons

STK25 controls phosphorylation of CCM2 [PMID 18088087, 18212344, 18669648, 19276368, 19664994, 19690332 and 25 more]; PDCD10 [PMID 19370760, 27251275]; PRKAR1A [PMID 16582606, 17081983, 17287340, 18187866, 18212344, 18318008 and 64 more].